Receptor: CHRNA7
Organism: Homo sapiens
Protein name: Neuronal acetylcholine receptor subunit alpha-7

Ligands in cell-cell communication lists:
1. SLURP1 (Secreted Ly-6/uPAR-related protein 1): listed by CellChatDB (via LIANA), CellChatDB v2, CellPhoneDB (via LIANA), CellTalkDB, Cellinker (via LIANA), ConnectomeDB2025, LIANA consensus, NicheNet v2, connectomeDB2020; SLURP signalling; secreted signaling; KEGG: hsa04080; secreted ligand; PMID 29545933
2. SLURP2 (Secreted Ly-6/uPAR domain-containing protein 2): listed by CellChatDB (via LIANA), CellChatDB v2, Cellinker (via LIANA), ConnectomeDB2025, LIANA consensus, NicheNet v2, OmniPath ligrecextra; SLURP signalling; secreted signaling; KEGG: hsa04080; PMID 27485575
3. ZP3 (Zona pellucida sperm-binding protein 3): listed by ConnectomeDB2025, LIANA consensus, NicheNet v2, connectomeDB2020; secreted ligand; inferred from the human pair; PMID 22577141
4. Acetylcholine: listed by MEBOCOST, MetaLinksDB; metabolite receptor; metabolite activation; score 922; PMID 32321403
5. Acetylcholine (made or released through CHAT): listed by CellPhoneDB v5; Signaling by Acetylcholine; ligand-receptor
6. Acetylcholine (made or released through SLC10A4+CHAT): listed by CellPhoneDB v5; Signaling by Choline acetyltransferase; ligand-receptor
7. Acetylcholine (made or released through SLC18A3+CHAT): listed by CellPhoneDB v5; Signaling by Choline acetyltransferase; ligand-receptor
8. Acetylcholine (made or released through SLC5A7+CHAT): listed by CellPhoneDB v5; Signaling by Choline acetyltransferase; ligand-receptor
9. Ach (made or released through CHAT+SLC18A3): listed by NeuronChatDB; Neurotransmitter
10. CHAT (Choline O-acetyltransferase): listed by OmniPath ligrecextra
11. CHAT+SLC10A4: listed by OmniPath ligrecextra
12. CHAT+SLC18A3: listed by OmniPath ligrecextra
13. CHAT+SLC5A7: listed by OmniPath ligrecextra
14. Choline: listed by MetaLinksDB; metabolite activation; score 862
15. SLC10A4+SLC10A4+CHAT: listed by CellChatDB v2; Ach signalling; non-protein signaling; PMID 33674322, 25176177
16. SLC18A3+CHAT: listed by CellChatDB v2; Ach signalling; non-protein signaling; PMID 33674322
17. SLC5A7+CHAT: listed by CellChatDB v2; Ach signalling; non-protein signaling; PMID 33674322